BAZ2A: pathway-derived functional interactions
Reactome functional interaction network. Organism: Homo sapiens.

BAZ2A acts on [catalysis] H3-3A, H3C1, H3C15, H4C1.
BAZ2A is acted on by [expression control] CTCF, FOSL1, FOXA1, IRF3, STAT1.
BAZ2A is functionally linked, without direction, to [same complex, shared input] ARID4B, DNMT1, DNMT3B, HDAC1, HDAC2, SAP130, SAP18, SAP30, SAP30BP, SAP30L, SIN3A, SUDS3.
BAZ2A is functionally linked, without direction, to [same complex] SMARCA5.
BAZ2A is functionally linked, without direction, to [shared input] TTF1.